Organism: Homo sapiens
Source: OmniPath curated transcription factor targets

Targets, with the resources that list them (1):
- CTNNB1 (catenin beta 1): SIGNOR; PMID 32685004

Transcription factor: MYH9 (myosin heavy chain 9)
